Relations of Homo sapiens KCND1 in HumanCyc, through Pathway Commons
Pathway Commons derived these pairs by rule from the database's reactions. Any PMIDs belong to those reactions, and may not test the pair.

KCND1 catalyses a step that follows the step catalysed by ATP1A1 [PMID 2430951, 2477373, 2559024, 2838329, 8798450, 8918259 and 64 more]; ATP1A2 [PMID 2430951, 2477373, 2559024, 2838329, 8798450, 8918259 and 64 more]; ATP1A3 [PMID 2430951, 2477373, 2559024, 2838329, 8798450, 8918259 and 64 more]; ATP1A4 [PMID 2430951, 2477373, 2559024, 2838329, 8798450, 8918259 and 64 more]; ATP1B1 [PMID 2430951, 2477373, 2559024, 2838329, 8798450, 8918259 and 64 more]; ATP1B2 [PMID 2430951, 2477373, 2559024, 2838329, 8798450, 8918259 and 64 more]; ATP1B3 [PMID 2430951, 2477373, 2559024, 2838329, 8798450, 8918259 and 64 more]; FXYD2 [PMID 2430951, 2477373, 2559024, 2838329, 8798450, 8918259 and 64 more]; NKAIN1; NKAIN2; NKAIN3; NKAIN4.
KCND1 catalyses a step that precedes the step catalysed by ATP1A1 [PMID 2430951, 2477373, 2559024, 2838329, 8798450, 8918259 and 64 more]; ATP1A2 [PMID 2430951, 2477373, 2559024, 2838329, 8798450, 8918259 and 64 more]; ATP1A3 [PMID 2430951, 2477373, 2559024, 2838329, 8798450, 8918259 and 64 more]; ATP1A4 [PMID 2430951, 2477373, 2559024, 2838329, 8798450, 8918259 and 64 more]; ATP1B1 [PMID 2430951, 2477373, 2559024, 2838329, 8798450, 8918259 and 64 more]; ATP1B2 [PMID 2430951, 2477373, 2559024, 2838329, 8798450, 8918259 and 64 more]; ATP1B3 [PMID 2430951, 2477373, 2559024, 2838329, 8798450, 8918259 and 64 more]; FXYD2 [PMID 2430951, 2477373, 2559024, 2838329, 8798450, 8918259 and 64 more]; NKAIN1; NKAIN2; NKAIN3; NKAIN4.
KCND1 controls transport of the chemical potassium(1+) [PMID 9023774, 9230439, 9452476, 9831708, 10025409, 10219239 and 51 more].